Pathway figure: Rapamycin (mTOR) signaling pathway
Paper: Molecular Mechanisms Controlled by mTOR in Male Reproductive System. Bruno P. Moreira, et al. Int J Mol Sci. 2019 Apr;20(7):1633. PMC6480367, F1
Candidate Homo sapiens genes, from OCR of the figure and alias matching: PTEN, GRB2, PDK1, TSC2, TSC1, RHEB, DEPTOR, TTI1
Candidate Mus musculus genes, from OCR of the figure and alias matching: Pten, Grb2, ras, Pdk1, Tsc2, Tsc1, Rheb, Rictor, Mtor, Deptor, Mlst8, Tti1

Caption: Schematic illustration of rapamycin (mTOR) signaling pathway. mTOR forms two functional complexes, mTORC1 and mTORC2 which are involved in different physiological processes. mTORC1 is regulated by growth factors/hormones, DNA damage, energy status and oxygen levels. mTORC2 is also regulated by growth factors and is involved in AKT phosphorylation. Abbreviations: AKT: protein kinase B; AMPK: AMP-activated protein kinase; deptor: DEP (Dishevelled, Egl-10 and Pleckstrin) domain-containing mTOR-interacting protein; ERK: Extracellular signal regulated kinase; Grb2: Growth factor receptor bound protein 2; mLST8: Mammalian lethal with sec-13 protein 8; mSIN1: Mammalian stress-activated protein kinase interacting protein; p53: Cellular tumor antigen p53; PDK1: 3-phosphoinositide-dependent protein kinase-1; PI3K: Phosphoinositide 3-kinase; pras40: Proline-rich Akt substrate 40 kDa; protor1/2: Protein observed with rictor 1 and 2; PTEN: Phosphatase and tensin homolog; raptor: Regulatory associated protein of mTOR; Redd1: Protein regulated in development and DNA damage response 1; Rheb: Ras homolog enriched in brain GTPase; rictor: rapamycin insensitive companion of mTOR; RSK1: p90 ribosomal S6 kinase 1; SOS: Ras-guanine exchange factor; TSC1/2: Tuberous sclerosis 1/2. stimulation. inhibition.
